A KEGG ortholog group

[Functional classification]
  KEGG Orthology (KO) > Brite Hierarchies > Protein families: signaling and cellular processes > Transporters
  Transporters > Major facilitator superfamily (MFS) > Drug transporters > Drug:H+ antiporter-1 (12 spanner) (DHA1) family

Name of this ortholog: MFS transporter, DHA1 family, inner membrane transport protein
KEGG ortholog K19577
Symbol: ydhP

[Genes in model organisms]
  Escherichia coli K-12 MG1655: ydhP
  Pseudomonas aeruginosa PAO1: PA4355

[Cross-references]
  COG: COG2814
  TC: 2.A.1.2.65

[References]
  Pao SS et al. Major facilitator superfamily. Microbiol Mol Biol Rev 62:1-34 (1998) PMID:9529885
